Curated chemical-gene interactions, Comparative Toxicogenomics Database
Organism: Homo sapiens

Effects on cell and tissue processes:
- [Isoniazid affects carboxylic acid metabolic process] which results in decreased abundance of the compound, in Hep G2 Cells (PMID 40015660)
- [sodium arsenite affects cellular metabolic process] which results in increased abundance of the compound, in Ureter, Epithelial Cells, Cell Line, Transformed (PMID 38977090)

Compound: Malates (MeSH D008293)
